Trehalose degradation in Escherichia coli O8 (strain IAI1)

Class: Glycan degradation

Sub-pathway: D-glucose from alpha,alpha-trehalose
Step 1 of 1: Cytoplasmic trehalase, gene treF (ECIAI1_3669), UniProt B7M3D0, EC 3.2.1.28
  alpha,alpha-trehalose + H2O = alpha-D-glucose + beta-D-glucose [RHEA:32675]
  Location: Cytoplasm
  Function: Hydrolyzes trehalose to glucose. Could be involved, in cells returning to low osmolarity conditions, in the utilization of the accumulated cytoplasmic trehalose, which was synthesized in response to high osmolarity.
  Evidence for the pathway: by sequence model
